Glycan: (GlcNAc)1 (LAra)1 (LFuc)2
KEGG glycan G08010

## Properties
* Mass: 645.6
* Composition: (GlcNAc)1 (LAra)1 (LFuc)2

## Cross-references
* CCSD
* GlyTouCan: G45774NS
* JCGGDB: JCGG-STR013648
